Relations of Homo sapiens ZDHHC4 in Comparative Toxicogenomics Database, through Pathway Commons

ZDHHC4 is affected by FR900359 [PMID 37730182]; aristolochic acid A [PMID 33212167]; cisplatin [PMID 27392435]; copper(II) sulfate [PMID 19549813]; cyclosporin A [PMID 27989131]; fonofos [PMID 22847954]; parathion [PMID 22847954]; sunitinib [PMID 31533062]; temozolomide [PMID 31758290]; terbufos [PMID 22847954]; tert-butyl hydroperoxide [PMID 15336504]; valproic acid [PMID 25979313].